Reaction: H2O + Leu-enkephalin <-> Phe-Leu + Tyr-Gly-Gly (SABIO-RK)
MetaNetX Reaction: MNXR132138

Drosophila melanogaster: peptidyl-dipeptidase A (EC 3.4.15.1), Ance (Q10714). Source: The Drosophila melanogaster-related angiotensin-I-converting enzymes Acer and Ance--distinct enzymic characteristics and alternative expression during pupal development (PMID 9839949).
  Leu-enkephalin + H2O => Tyr-Gly-Gly + Phe-Leu; recombinant; pH 7.2, 37 °C; kcat 62.4 ± 3.4 s^-1, concentration(unknown compound) 1e-09 M, Km(Leu-enkephalin) 0.0003717 ± 5.43e-05 M, concentration(Leu-enkephalin) 5e-06 to 0.0005 M, kcat/Km(Leu-enkephalin) 1.7e+05 ± 1e+04 M^-1 s^-1
Drosophila melanogaster: peptidyl-dipeptidase A (EC 3.4.15.1), Acer (Q9VLJ6). Source: The Drosophila melanogaster-related angiotensin-I-converting enzymes Acer and Ance--distinct enzymic characteristics and alternative expression during pupal development (PMID 9839949).
  Leu-enkephalin + H2O => Phe-Leu + Tyr-Gly-Gly; recombinant; pH 7.2, 37 °C; kcat 17.6 ± 0.8 s^-1, Km(Leu-enkephalin) 4.06e-05 ± 9.4e-06 M, concentration(unknown compound) 4.5e-10 M, concentration(Leu-enkephalin) 5e-06 to 0.0005 M, kcat/Km(Leu-enkephalin) 4.3e+05 ± 1e+05 M^-1 s^-1